Gamma-aminobutyric acid receptor subunit gamma-2 (gene GABRG2, UniProt P22300, BMDBP01858)

Organism: Bos taurus
Type: enzyme
General function: Involved in chloride channel activity
Specific function: Component of the heteropentameric receptor for GABA, the major inhibitory neurotransmitter in the vertebrate brain. Functions also as histamine receptor and mediates cellular responses to histamine. Functions as receptor for diazepines and various anesthetics, such as pentobarbital; these are bound at a separate allosteric effector binding site. Functions as ligand-gated chloride channel (By similarity).

Associated metabolites:
Gamma-Aminobutyric acid; Chlorine